One subsystem of OptFlux repository model AraGEM, a genome-scale metabolic model of Arabidopsis thaliana: 22 reactions and 33 genes.

1. malate dehydrogenase, cytosolic, putative, EC 1.1.1.37
   (S)-Malate_c + NAD+ <-> Oxaloacetate_c + NADH + H+_c  (cytosol)
   Genes: c-NAD-MDH1 or mMDH1 or PMDH1 or mMDH2 or MDH or PMDH2 or c-NAD-MDH2 or c-NAD-MDH3 or AT5G58330

2. phosphoenolpyruvate carboxykinase [ATP], putative / PEP carboxykinase, putative / PEPCK, putative, EC 4.1.1.49
   ATP_c + Oxaloacetate_c -> ADP_c + Phosphoenolpyruvate_c + CO2_c  (cytosol)
   Genes: PCK1 or PCK2

3. malate dehydrogenase [NAD], mitochondrial, EC 1.1.1.37
   (S)-Malate_m + NAD+ <-> Oxaloacetate_m + NADH + H+_m  (mitochondrion)
   Genes: c-NAD-MDH1 or mMDH1 or PMDH1 or mMDH2 or MDH or PMDH2 or c-NAD-MDH2 or c-NAD-MDH3 or AT5G58330

4. isocitrate dehydrogenase subunit 2 / NAD+ isocitrate dehydrogenase subunit 2, mitochondrial, EC 1.1.1.286
   Isocitrate + NAD+ <-> 2-Oxoglutarate_m + CO2_m + NADH + H+_m  (mitochondrion)

5. 2-oxoglutarate dehydrogenase E1 component, putative / oxoglutarate decarboxylase, putative / alpha-ketoglutaric dehydrogenase, putative, EC 1.2.4.2
   2-Oxoglutarate_m + Thiamin diphosphate_m -> 3-Carboxy-1-hydroxypropyl-ThPP + CO2_m  (mitochondrion)
   Genes: AT3G55410 or AT5G65750

6. 2-oxoglutarate dehydrogenase E1 component, putative / oxoglutarate decarboxylase, putative / alpha-ketoglutaric dehydrogenase, putative, EC 1.2.4.2
   3-Carboxy-1-hydroxypropyl-ThPP + Enzyme N6-(lipoyl)lysine -> [Dihydrolipoyllysine-residue succinyltransferase]S-succinyldihydrolipoyllysine + Thiamin diphosphate_m  (mitochondrion)
   Genes: AT3G55410 or AT5G65750

7. 2-oxoacid dehydrogenase family protein, EC 2.3.1.61
   Succinyl-CoA + Enzyme N6-(dihydrolipoyl)lysine <-> CoA_m + [Dihydrolipoyllysine-residue succinyltransferase]S-succinyldihydrolipoyllysine  (mitochondrion)
   Genes: AT4G26910 or AT5G55070

8. succinyl-CoA synthetase, EC 6.2.1.5
   ATP_m + Succinate_m + CoA_m <-> ADP_m + Orthophosphate_m + Succinyl-CoA  (mitochondrion)
   Genes: AT2G20420 or AT5G08300 or AT5G23250

9. 2-oxoglutarate synthase, EC 1.2.7.3
   Reduced ferredoxin + Succinyl-CoA + CO2_m -> Oxidized ferredoxin + 2-Oxoglutarate_m + CoA_m  (mitochondrion)

10. citrate synthase, mitochondrial, putative, EC 2.3.3.3
   Acetyl-CoA + H2O_m + Oxaloacetate_m -> Citrate_m + CoA_m  (mitochondrion)

11. aconitate hydratase, cytoplasmic, putative / citrate hydro-lyase/aconitase, putative, EC 4.2.1.3
   Citrate_m <-> Isocitrate  (mitochondrion)
   Genes: ACO3 or ACO2 or ACO1

12. malate dehydrogenase, glyoxysomal, putative, EC 1.1.1.37
   (S)-Malate_x + NAD+_x <-> Oxaloacetate_x + NADH_x + H+_x  (peroxisome)
   Genes: c-NAD-MDH1 or mMDH1 or PMDH1 or mMDH2 or MDH or PMDH2 or c-NAD-MDH2 or c-NAD-MDH3 or AT5G58330

13. citrate synthase, glyoxysomal, putative, EC 2.3.3.3
   Acetyl-CoA + H2O_x + Oxaloacetate_x -> Citrate_x + CoA_x  (peroxisome)

14. aconitate hydratase, cytoplasmic, putative / citrate hydro-lyase/aconitase, putative, EC 4.2.1.4
   Citrate_x <-> cis-Aconitate + H2O_x  (peroxisome)

15. aconitate hydratase, cytoplasmic, putative / citrate hydro-lyase/aconitase, putative, EC 4.2.1.3
   cis-Aconitate + H2O_x <-> Isocitrate_x  (peroxisome)
   Genes: ACO3 or ACO2 or ACO1

16. malate dehydrogenase [NAD], chloroplast (MDH), EC 1.1.1.37
   (S)-Malate_p + NAD+ <-> Oxaloacetate_p + NADH + H+_p  (plastid)
   Genes: c-NAD-MDH1 or mMDH1 or PMDH1 or mMDH2 or MDH or PMDH2 or c-NAD-MDH2 or c-NAD-MDH3 or AT5G58330

17. ATP-citrate synthase, putative / ATP-citrate (pro-S-)-lyase, putative / citrate cleavage enzyme, putative, EC 2.3.3.8
   ATP_c + Citrate_c + CoA_c -> ADP_c + Orthophosphate_c + Acetyl-CoA + Oxaloacetate_c  (cytosol)
   Genes: ACLA-3 or ACLA-1 or ACLA-2 or ACLB-1 or ACLB-2

18. fumarate hydratase, putative / fumarase, putative, EC 4.2.1.2
   (S)-Malate_m <-> Fumarate + H2O_m  (mitochondrion)
   Genes: FUM1 or FUM2

19. succinate dehydrogenase, EC 1.3.99.1
   Succinate_m + FAD <-> FADH2 + Fumarate  (mitochondrion)

20. aconitate hydratase, cytoplasmic / citrate hydro-lyase / aconitase (ACO), EC 4.2.1.3
   Citrate_c <-> Isocitrate_c  (cytosol)
   Genes: ACO3 or ACO2 or ACO1

21. succinate dehydrogenase [ubiquinone] flavoprotein subunit, mitochondrial, putative / flavoprotein subunit of complex II, putative, EC 1.3.5.1
   Ubiquinone + Succinate <-> Ubiquinol + Fumarate  (plastid)
   Genes: SDH1-2 or SDH2-1 or SDH2-2 or SDH2-3 or SDH1-1

22. succinate dehydrogenase, EC 1.3.99.1
   Succinate_c + FAD <-> FADH2 + Fumarate  (cytosol)

Subsystem: Citrate cycle (TCA cycle)